flavonol acylglucoside biosynthesis III-quercetin derivatives

8 reactions in ModelSEED biochemistry, ordered through shared intermediates.

1. RXN1F-462.c (rxn26525): Quercetin + UDP-GLUCOSE <=> UDP + 2 H+ + glucosyl 3-quercetin. EC 2.4.1.91
2. unnamed reaction (rxn43509): 4-Coumaroyl-CoA + glucosyl 3-quercetin => CoA + quercetin 3-O-(4"-O-p-coumaroyl)-glucoside. dG'0 0.2 +/- 0.6 kcal/mol (eQuilibrator)
3. flavonol 3-O-glucosyltransferase (rxn36718): UDP-glucose + Quercetin <=> UDP + 2 H+ + glucosyl 3-quercetin. EC 2.4.1.91
4. unnamed reaction (rxn44051): Feruloyl-CoA + glucosyl 3-quercetin => CoA + quercetin 3-O-(6"-O-feruloyl)-glucoside. dG'0 -1.4 +/- 0.6 kcal/mol (eQuilibrator)
5. unnamed reaction (rxn45392): 4-Coumaroyl-CoA + quercetin 3-O-(6"-O-feruloyl)-glucoside <=> CoA + quercetin 3-O-(3"-O-p-coumaroyl, 6"-O-feruloyl)-glucoside. dG'0 0.2 +/- 0.6 kcal/mol (eQuilibrator)
6. unnamed reaction (rxn45768): 4-Coumaroyl-CoA + quercetin 3-O-(6"-O-p-coumaroyl)-glucoside <=> CoA + quercetin 3-O-(3',6"-O-di-p-coumaroyl)-glucoside. dG'0 0.2 +/- 0.6 kcal/mol (eQuilibrator)
7. unnamed reaction (rxn46288): 4-Coumaroyl-CoA + glucosyl 3-quercetin => CoA + quercetin 3-O-(3'-O-p-coumaroyl)-glucoside. dG'0 0.2 +/- 0.6 kcal/mol (eQuilibrator)
8. unnamed reaction (rxn47108): 4-Coumaroyl-CoA + glucosyl 3-quercetin => CoA + quercetin 3-O-(6"-O-p-coumaroyl)-glucoside. dG'0 -1.4 +/- 0.6 kcal/mol (eQuilibrator)

Classes: Flavonol Biosynthesis; Flavonoid Biosynthesis; Phenylpropanoid Derivative Biosynthesis; Secondary Metabolite Biosynthesis